Organism: Homo sapiens
Source: TRRUST v2
Content: regulatory links found by sentence-based text mining and checked by hand

Activated targets (37):
- ABCB1 (ATP binding cassette subfamily B member 1): PMID 20392592
- ANGPT2 (angiopoietin 2): PMID 15003510
- ANPEP (alanyl aminopeptidase, membrane): PMID 14507917
- BMP4 (bone morphogenetic protein 4): PMID 15695386
- CASP1 (caspase 1): PMID 16103071
- CD8A (CD8 subunit alpha): PMID 8413295
- CHUK (component of inhibitor of nuclear factor kappa B kinase complex): PMID 15469934
- CIP2A (cellular inhibitor of PP2A): PMID 24280132
- CSF3R (colony stimulating factor 3 receptor): PMID 7964503
- ECE1 (endothelin converting enzyme 1): PMID 11723240, 9595399
- EGR1 (early growth response 1): PMID 19074849, 9207063
- ERG (ETS transcription factor ERG): PMID 7731694
- FLI1 (Fli-1 proto-oncogene, ETS transcription factor): PMID 19829305
- GP6 (glycoprotein VI platelet): PMID 12377757
- GRPR (gastrin releasing peptide receptor): PMID 15300220
- IL2RB (interleukin 2 receptor subunit beta): PMID 8413220
- IL5 (interleukin 5): PMID 10212281
- LCK (LCK proto-oncogene, Src family tyrosine kinase): PMID 7970721
- MMP1 (matrix metallopeptidase 1): PMID 15972796, 16278291, 17283078, 10949659, 11556732, 21244711
- MMP13 (matrix metallopeptidase 13): PMID 22270366
- MMP9 (matrix metallopeptidase 9): PMID 22270366, 10949659, 11556732
- MUC4 (mucin 4, cell surface associated): PMID 19757157
- MYB (MYB proto-oncogene, transcription factor): PMID 7848925
- NKX3-1 (NK3 homeobox 1): PMID 20842667
- PF4 (platelet factor 4): PMID 12609849, 23848403
- PRL (prolactin): PMID 12200232, 21401636
- PTHLH (parathyroid hormone like hormone): PMID 15072578, 8063775, 11590145
- RHOC (ras homolog family member C): PMID 21732343
- SLC26A3 (solute carrier family 26 member 3): PMID 7935445
- TBXA2R (thromboxane A2 receptor): PMID 18698092
- TFAP2A (transcription factor AP-2 alpha): PMID 12843180
- TGFBR2 (transforming growth factor beta receptor 2): PMID 14976186, 10508522
- TMEM158 (transmembrane protein 158): PMID 11822868
- TNC (tenascin C): PMID 15001984, 10618716
- TNFSF14 (TNF superfamily member 14): PMID 12215452
- TRA (T cell receptor alpha locus): PMID 1535773, 2237431
- WT1 (WT1 transcription factor): PMID 18064385

Repressed targets (8):
- BAX (BCL2 associated X, apoptosis regulator): PMID 17213822
- CA9 (carbonic anhydrase 9): PMID 18381358
- IL2 (interleukin 2): PMID 7876544
- MDM2 (MDM2 proto-oncogene): PMID 11424091
- NDRG1 (N-myc downstream regulated 1): PMID 18381358
- TBXAS1 (thromboxane A synthase 1): PMID 14586398
- TERT (telomerase reverse transcriptase): PMID 20842112
- TRB (T cell receptor beta locus): PMID 1409722

Targets reported both ways (1):
- PARP1 (poly(ADP-ribose) polymerase 1): PMID 11973649, 24448423, 10435618

Targets, direction not stated (33):
- ATXN2 (ataxin 2): PMID 22914732
- CCN2 (cellular communication network factor 2): PMID 16829517
- CD6 (CD6 molecule): PMID 19446338
- CDKN1A (cyclin dependent kinase inhibitor 1A): PMID 18955504
- CDKN2A (cyclin dependent kinase inhibitor 2A): PMID 17370299
- COL1A1 (collagen type I alpha 1 chain): PMID 16564026
- CR1 (complement C3b/C4b receptor 1 (Knops blood group)): PMID 10533284
- CSF2 (colony stimulating factor 2): PMID 12475968
- CSNK2A1 (casein kinase 2 alpha 1): PMID 19027835
- CSNK2B (casein kinase 2 beta): PMID 11389726
- CTSB (cathepsin B): PMID 10701774
- CXCR4 (C-X-C motif chemokine receptor 4): PMID 21741415
- DUSP6 (dual specificity phosphatase 6): PMID 20097731
- EMSY (EMSY transcriptional repressor, BRCA2 interacting): PMID 24582497
- F13A1 (coagulation factor XIII A chain): PMID 10037697
- FGFBP1 (fibroblast growth factor binding protein 1): PMID 9668098
- FLT1 (fms related receptor tyrosine kinase 1): PMID 10554042
- FOXD1 (forkhead box D1): PMID 9867825
- HMOX1 (heme oxygenase 1): PMID 10022513
- HPGD (15-hydroxyprostaglandin dehydrogenase): PMID 10650939
- IGFBP1 (insulin like growth factor binding protein 1): PMID 21401636
- IL3 (interleukin 3): PMID 8704203
- ITGB3 (integrin subunit beta 3): PMID 11556732
- MGAT5 (alpha-1,6-mannosylglycoprotein 6-beta-N-acetylglucosaminyltransferase): PMID 10438459
- MMP10 (matrix metallopeptidase 10): PMID 20432469
- MMP3 (matrix metallopeptidase 3): PMID 10358095, 10949659, 11556732, 12034715
- PLAU (plasminogen activator, urokinase): PMID 10211993, 11556732
- SPRY2 (sprouty RTK signaling antagonist 2): PMID 14644509
- SQSTM1 (sequestosome 1): PMID 9762895
- TAF12 (TATA-box binding protein associated factor 12): PMID 18567809
- TP53 (tumor protein p53): PMID 10510472
- VWF (von Willebrand factor): PMID 9444957
- WAS (WASP actin nucleation promoting factor): PMID 10066431

Transcription factor: ETS1 (ETS proto-oncogene 1, transcription factor)
